A biochemical reaction

Equation
Geranyl diphosphate <=> (-)-beta-Pinene + Diphosphate

Compounds
  Diphosphate (C00013, H4P2O7)
  Geranyl diphosphate (C00341, C10H20O7P2)
  (-)-beta-Pinene (C06307, C10H16)

Substrate-product pairs
  Geranyl diphosphate / (-)-beta-Pinene (RC01466)

Pathways
  Monoterpenoid biosynthesis (map00902)
  Biosynthesis of secondary metabolites (map01110)

The reaction described above: geranyl-diphosphate diphosphate-lyase [cyclizing, (-)-beta-pinene-forming]
KEGG reaction R05766

Enzymes
  (-)-beta-pinene synthase (EC 4.2.3.120)

Orthologs
  (-)-alpha/(-)-beta-pinene synthase (AG3, K07384)
  (-)-beta-pinene synthase (QH6, K22050)

Cross-references
  RHEA: 25499
